Beta-Alanine metabolism: reactions of human microbiome metabolites

Source: MiMeDB, the Microbial Metabolites Database

Reactions (main precursor => main product)
1,3-Diaminopropane => 3-Aminopropionaldehyde; type: 1, 3-diaminopropane:oxygen oxidoreductase (deaminating); found in 1166 microbes, among them Achromobacter xylosoxidans, Pseudomonas nitroreducens; source VMH
3-Hydroxypropionyl-CoA => Hydroxypropionic acid; type: 3-hydroxyisobutyryl-coenzyme a hydrolase; found in 1166 microbes, among them Achromobacter xylosoxidans, Acinetobacter baumannii, Acinetobacter pittii, Acinetobacter haemolyticus, Acinetobacter johnsonii, Acinetobacter radioresistens, Aeromonas caviae, Aeromonas hydrophila, Aeromonas jandaei, Aeromonas media, Aeromonas veronii, Afipia birgiae, Agrobacterium tumefaciens, Alcaligenes faecalis, Anaerococcus vaginalis, Aneurinibacillus aneurinilyticus, Bacillus atrophaeus, Bacillus clausii, Bacillus licheniformis, Bacillus sonorensis, Bacillus thuringiensis, Bordetella hinzii, Bradyrhizobium elkanii, Bradyrhizobium japonicum, Brevibacillus agri, Brevibacterium casei, Brevibacterium linens, Brevibacterium ravenspurgense, Brevundimonas bacteroides, Brevundimonas diminuta, Burkholderia cepacia, Cellulosimicrobium cellulans, Corynebacterium ammoniagenes, Corynebacterium amycolatum, Corynebacterium aurimucosum, Corynebacterium durum, Corynebacterium glucuronolyticum, Corynebacterium kroppenstedtii5, Corynebacterium propinquum, Corynebacterium striatum, Corynebacterium tuberculostearicum, Corynebacterium ulcerans, Corynebacterium ureicelerivorans, Dermacoccus nishinomiyaensis, Dietzia cinnamea, Gordonia rubripertincta, Gordonia terrae, Kocuria palustris, Kocuria rhizophila, Kytococcus sedentarius, Lautropia mirabilis, Lysinibacillus sphaericus, Mesorhizobium japonicum, Methylobacterium mesophilicum, Methylobacterium radiotolerans, Microbacterium oleivorans, Microbacterium paraoxydans, Micrococcus luteus, Moraxella catarrhalis, Mycobacterium avium, Mycolicibacterium fortuitum, Nevskia ramosa, Ochrobactrum intermedium, Paenibacillus graminis, Paracoccus yeei, Peptoniphilus lacrimalis, Acidipropionibacterium acidipropionici, Propionibacterium acnes, Cutibacterium avidum, Acidipropionibacterium jensenii, Pseudopropionibacterium propionicum, Pseudomonas alcaliphila, Pseudomonas fluorescens, Pseudomonas monteilii, Pseudomonas nitroreducens, Pseudomonas oleovorans, Pseudomonas putida, Pseudomonas stutzeri, Rhodococcus hoagii, Rhodococcus erythropolis, Rhodococcus rhodochrous, Roseomonas mucosa, Staphylococcus cohnii, Stenotrophomonas maltophilia, Stenotrophomonas rhizophila, Vibrio fluvialis, Vibrio furnissii, Bacillus mycoides, Microbacterium gubbeenense, Cutibacterium granulosum; source VMH
Oxoglutaric acid => L-Glutamic acid; enzyme: 4-aminobutyrate aminotransferase; type: 3-aminopropanoate:2-oxoglutarate aminotransferase, mitochondrial; source KEGG; VMH
3-Aminopropionaldehyde => beta-Alanine; enzyme: aldehyde dehydrogenase 1 family, member B1; type: beta-aminopropion aldehyde:nad+ oxidoreductase, mitochondrial; source VMH